A KEGG ortholog group

Pathways
Quorum sensing (map02024)

Functional classification
KEGG Orthology (KO) > Brite Hierarchies > Protein families: signaling and cellular processes > Secretion system
Secretion system > Type IV secretion system > Trb secretion system protein

This ortholog is type IV secretion system protein TrbL.
KEGG ortholog K07344
Symbol: trbL

Cross-references
COG: COG3846
TC: 3.A.7.4

References
Alt-Morbe J et al. The conjugal transfer system of Agrobacterium tumefaciens octopine-type Ti plasmids is closely related to the transfer system of an IncP plasmid and distantly related to Ti plasmid vir genes. J Bacteriol 178:4248-57 (1996) PMID:8763954
